# CueR - Vibrionales

Organism: Vibrionales
Source: RegPrecise 3
Regulator type: Transcription factor
Regulation mode: activator (repressor)
Genomes: Vibrio vulnificus CMCP6 (8 genes); Vibrio parahaemolyticus RIMD 2210633 (9 genes); Vibrio cholerae O1 biovar eltor str. N16961 (3 genes); Photobacterium profundum SS9 (7 genes); Vibrio fischeri ES114 (8 genes); Vibrio angustum S14 (2 genes); Vibrio salmonicida LFI1238 (8 genes); Vibrio shilonii AK1 (7 genes); Vibrio splendidus LGP32 (5 genes); Vibrio harveyi ATCC BAA-1116 (8 genes)
Most common sites: AGCTTCCCCTTAGGGGAAGCT, ACCTTCCCCCGGCGGCAAGGT, ACCTTACCCTAGGGTAAAGCT, ACCTTCCCCTTGATGTAAGGT, ACTTTCCCCCTAGGGTAACCT, ACCTTACCTTAAGGTTAAGGT

Regulated gene orthologs, most conserved first:
- copA (Copper-translocating P-type ATPase (EC 3.6.3.4)): 9 of 10 genomes (VV1_0239, VP0758, VC2215, PBPRA2824, VF_0781, VAS14_16476, VSAL_I0802, VSAK1_08868, VIBHAR_01268)
- VCA0262 (Conserved hypothetical protein): 9 of 10 genomes (VV20849, VPA0484, VCA0262, PBPRA1006, VF_A0442, VSAL_II0717, VSAK1_10308, VS_II0513, VIBHAR_06363)
- cusC (Heavy metal RND efflux outer membrane protein, CzcC family): 8 of 10 genomes (VV20850, VPA0482, PBPRA1005, VF_A0443, VSAL_II0716, VSAK1_10303, VS_II0514, VIBHAR_06364)
- cusB (Cobalt/zinc/cadmium efflux RND transporter, membrane fusion protein, CzcB family): 8 of 10 genomes (VV20851, VPA0481, PBPRA1004, VF_A0444, VSAL_II0715, VSAK1_10298, VS_II0515, VIBHAR_06365)
- cusA (Cation efflux system protein CusA, transmembrane protein): 8 of 10 genomes (VV20852, VPA0480, PBPRA1003, VF_A0445, VSAL_II0714, VSAK1_10293, VS_II0516, VIBHAR_06366)
- cusF (putative blue copper protein): 8 of 10 genomes (VV20853, VPA0479, PBPRA1002, VF_A0446, VSAL_II0713, VSAK1_10288, VS_II0517, VIBHAR_06367)
- copG (Predicted metal-binding protein): 7 of 10 genomes (VV1_0240, VP0757, VC2216, VF_0780, VSAL_I0801, VSAK1_08863, VIBHAR_01267)
- cueR (Copper-responsive transcriptional regulator, MerR family): 4 of 10 genomes (PBPRA2823, VF_0782, VAS14_16481, VSAL_I0803)
- PF00034 (Cytochrome c553): 3 of 10 genomes (VV20052, VPA1012, VIBHAR_05667)

Biological process: Copper resistance
Effector: Copper ion, (Cu+)
Regulator family: MerR
